Ricinine
KEGG compound C01526

Properties:
- Formula: C8H8N2O2
- Exact mass: 164.0586
- Mol weight: 164.16

Reactions:
- Ricinine + 2 H2O <=> 3-Carboxy-4-methoxy-N-methyl-2-pyridone + Ammonia (R03593, EC 3.5.5.2)

Classification:
- Phytochemical compounds > Alkaloids > Alkaloids derived from nicotinic acid > Pyridine alkaloids

Cross-references:
- CAS: 524-40-3
- PubChem: 4688
- ChEBI: 18043
- KNApSAcK: C00002069
- NIKKAJI: J89.951H
